cyanate degradation

Organisms with evidence: Arabidopsis thaliana col, Escherichia coli K-12 substr. MG1655, Pseudomonas fluorescens
Source: MetaCyc

Identifier: CYANCAT-PWY
Synonyms: cyanate catabolism
Pathway class: Detoxification; Nitrogen Compound Metabolism
Expected taxonomic range: Viridiplantae; Bacteria
Key reactions: cyanase
References: PMID 7520589, 8444806, 7768821, 2495763, 21494323, 12147257, 3034861

Summary:
In Escherichia coli cyanate can occur inside the cell as a result of nonenzymatic decomposition of carbamoyl-phosphate, and in the environment due to dissociation of urea and photooxidation of hydrogen cyanide. Although cyanate at high concentrations is toxic to Escherichia coli, it can serve as a sole source of nitrogen due to the production of ammonia by cyanase [PMID 3034861]. The cyanate degradation pathway therefore serves the dual purpose of detoxification and nitrogen utilization [PMID 7768821].

Cyanase catalyzes the first step of the pathway, producing CO2 and the unstable compound carbamate, which spontaneously decomposes to CO2 and ammonia, thus producing a source of nitrogen for growth. The second enzyme of this pathway, carbonic anhydrase, is an essential component of the pathway. In the absence of carbonic anhydrase at atmospheric concentrations of CO2, non-enzymatic hydration of CO2 is not sufficient to prevent depletion of the intracellular hydrogen carbonate pool due to rapid diffusion of CO2 [PMID 8444806].

Pseudomonas fluorescens NCIB 11764 is also capable of utilizing cyanate as a sole source of nitrogen for growth [PMID 2495763]. The induced enzymatic activity of extracts of cyanate grown Pseudomonas fluorescens NCIB 11764 cells was shown to be bicarbonate dependent and specific for cyanate, resembling the enzymatic activity of cyanase as described in Escherichia coli [PMID 2495763].

Reaction steps:
1. CO2 + H2O <=> hydrogencarbonate + H+ (EC 4.2.1.1; RXN0-5224)
   enzyme: β-carbonic anhydrase [Flaveria bidentis], encoded by CA3 (Q84Y09); cofactors: Zn2+
   enzyme: carbonic anhydrase [Methanothermobacter thermautotrophicus], encoded by cab (Q50565); cofactors: Zn2+
   enzyme: carbonic anhydrase [Escherichia coli], encoded by can (b0126); cofactors: Zn2+; located in cytosol
   enzyme: carbonate dehydratase [Arabidopsis thaliana], encoded by CA1 (At3g01500); located in chloroplast
   enzyme: carbonic anhydrase [Homo sapiens], encoded by CA1 (P00915); located in extracellular space, cytoplasm
   enzyme: carbonic anhydrase [Escherichia coli], encoded by cynT (b0339); cofactors: Zn2+; inhibited by acetazolamide, cyanate; located in cytosol
   enzyme: carbonate dehydratase [Zea mays], encoded by CA2
   enzyme: carbonate dehydratase [Parasynechococcus marenigrum WH 8102], encoded by ndhA (SYNW2274), ndhB (SYNW1873), ndhC (SYNW0207), ndhE (Q7U405), ndhH (SYNW2299), ndhI (SYNW2273), ndhJ (SYNW0209), ndhK (SYNW0208), ndhL (SYNW1521), ndhM (SYNW2258), ndhN (SYNW2066); located in thylakoid membrane
   enzyme: carbonate dehydratase [Parasynechococcus marenigrum WH 8102], encoded by ndhG (Q7U404); located in inner membrane (sensu Gram-negative Bacteria)
   enzyme: carbonate dehydratase [Parasynechococcus marenigrum WH 8102], encoded by ndhO (SYNW2219); located in thylakoid membrane, inner membrane (sensu Gram-negative Bacteria)
   enzyme: carbonate dehydratase [Parasynechococcus marenigrum WH 8102], encoded by ndhD4 (Q7U5J4), ndhF4 (Q7U5J3); located in membrane
   enzyme: carbonate dehydratase [Parasynechococcus marenigrum WH 8102], encoded by cupB (Q7U5J5)
   follows step 3
2. cyanate + hydrogencarbonate + H+ => carbamate + CO2 (EC 4.2.1.104; R524-RXN)
   enzyme: cyanase [Arabidopsis thaliana], encoded by CYN (At3g23490)
   enzyme: cyanase [Escherichia coli], encoded by cynS (b0340); inhibited by bromide (competitive), nitrate (competitive), nitrite (competitive), hydrogencarbonate (competitive), formate (competitive), cyanate (competitive), oxalate (competitive), azide (competitive), chloride (competitive), acetate (competitive); located in cytosol
3. carbamate + 2 H+ => CO2 + ammonium (EC 4.2.1.104; RXN0-5222; spontaneous)
   enzyme: cyanase [Ustilago maydis], encoded by cyn1 (UMAG_11378)

Genes (25): CA3, cab, can, CA1, cynT, CA2, ndhA, ndhB, ndhC, ndhE, ndhG, ndhH, ndhI, ndhJ, ndhK, ndhL, ndhM, ndhN, ndhO, ndhD4, ndhF4, cupB, CYN, cynS, cyn1
